Text mining of the figure suggests these Homo sapiens genes: JAK2, MTOR, STAT3

Caption: Herbal medicines promote the activation of the HIF-1 pathway through different targets in ischemic stroke.
Paper: Dual Effects of Chinese Herbal Medicines on Angiogenesis in Cancer and Ischemic Stroke Treatments: Role of HIF-1 Network. Ming Hong, et al. Front Pharmacol. 2019;10:696. PMC6606950, F4
Pathway figure: Herbal medicines promote the activation of the HIF-1 pathway through different targets in ischemic stroke
